RHEA:39019: phosphatidylinositol-3,5-bisphosphate 3-phosphatase

Enzyme classification: EC 3.1.3.95, phosphatidylinositol-3,5-bisphosphate 3-phosphatase
Equation: a 1,2-diacyl-sn-glycero-3-phospho-(1D-myo-inositol-3,5-bisphosphate) + H2O = a 1,2-diacyl-sn-glycero-3-phospho-(1D-myo-inositol-5-phosphate) + phosphate
Left side:
- a 1,2-diacyl-sn-glycero-3-phospho-(1D-myo-inositol-3,5-bisphosphate) [1-phosphatidyl-1D-myo-inositol 3,5-bisphosphate(5−)]: CHEBI:57923; formula C11H14O19P3R2, charge -5; SMILES *C(=O)OC[C@H](COP(=O)([O-])O[C@@H]1[C@H](O)[C@H](OP(=O)([O-])[O-])[C@@H](O)[C@H](OP(=O)([O-])[O-])[C@H]1O)OC(*)=O
- H2O [water]: CHEBI:15377; formula H2O, charge 0; SMILES O
Right side:
- a 1,2-diacyl-sn-glycero-3-phospho-(1D-myo-inositol-5-phosphate) [1-phosphatidyl-1D-myo-inositol 5-phosphate(3−)]: CHEBI:57795; formula C11H15O16P2R2, charge -3; SMILES *C(=O)OC[C@H](COP(=O)([O-])O[C@H]1[C@H](O)[C@@H](OP(=O)([O-])[O-])[C@H](O)[C@@H](O)[C@H]1O)OC(*)=O
- phosphate [hydrogenphosphate]: CHEBI:43474; formula HO4P, charge -2; SMILES O=P([O-])([O-])O
Reaction SMILES (left to right): *C(=O)OC[C@]([H])(COP(=O)([O-])O[C@@H]1[C@H](O)[C@H](OP(=O)([O-])[O-])[C@@H](O)[C@H](OP(=O)([O-])[O-])[C@H]1O)OC(*)=O.[H]O[H]>>*C(=O)OC[C@]([H])(COP(=O)([O-])O[C@H]1[C@H](O)[C@@H](OP(=O)([O-])[O-])[C@H](O)[C@@H](O)[C@H]1O)OC(*)=O.O=P([O-])([O-])O
Status: approved, chemically balanced.
Gene Ontology function: GO:0052629 phosphatidylinositol-3,5-bisphosphate 3-phosphatase activity
Cross-references: Reactome R-HSA-1676065.4; Reactome R-HSA-1676105.4; Reactome R-HSA-1676203.4; Reactome R-HSA-6809320.2; Reactome R-HSA-6809778.2; Reactome R-HSA-6809944.2; MetaCyc RXN-10958
General form of 2 reaction(s):
- 1,2-dioctanoyl-sn-glycero-3-phospho-(1D-myo-inositol-3,5-bisphosphate) + H2O = 1,2-dioctanoyl-sn-glycero-3-phospho-(1D-myo-inositol-5-phosphate) + phosphate (RHEA:45632)
- 1,2-dihexadecanoyl-sn-glycero-3-phospho-(1D-myo-inositol-3,5-bisphosphate) + H2O = 1,2-dihexadecanoyl-sn-glycero-3-phospho-(1D-myo-inositol-5-phosphate) + phosphate (RHEA:45636)

Enzymes curated in Swiss-Prot (44 proteins, 11 organisms):
- Arabidopsis thaliana (Mouse-ear cress): MTM1, Phosphatidylinositol-3-phosphatase myotubularin-1 (F4J3T8; experimental; PMID:19901554, PMID:22324391, PMID:20967218); MTM2, Phosphatidylinositol-3-phosphatase myotubularin-2 (F4JWB3; experimental; PMID:22324391)
- Caenorhabditis elegans: mtm-6, Phosphatidylinositol-3,5-bisphosphate 3-phosphatase MTMR6 (G5ED68; by similarity); mtm-3, Phosphatidylinositol-3,5-bisphosphate 3-phosphatase MTMR3 (Q22712; experimental; PMID:18393358, PMID:25124690); mtm-1, Phosphatidylinositol-3,5-bisphosphate 3-phosphatase mtm-1 (Q9N589; experimental; PMID:21490059)
- Homo sapiens (Human): SYNJ2, Polyphosphatidylinositol phosphatase SYNJ2 (O15056; physiological direction left-to-right; by similarity); SYNJ1, Polyphosphatidylinositol phosphatase SYNJ1 (O43426; physiological direction left-to-right; experimental; PMID:10224048); MTM1, Myotubularin (Q13496; experimental; PMID:12646134, PMID:14722070); MTMR1, Phosphatidylinositol-3-phosphate phosphatase MTMR1 (Q13613; experimental; PMID:27018598); MTMR2, Phosphatidylinositol-3,5-bisphosphate 3-phosphatase MTMR2 (Q13614; physiological direction left-to-right; experimental; PMID:12668758, PMID:14690594, PMID:21372139); MTMR3, Phosphatidylinositol-3,5-bisphosphate 3-phosphatase MTMR3 (Q13615; experimental; PMID:11676921); MTMR14, Phosphatidylinositol-3,5-bisphosphate 3-phosphatase MTMR14 (Q8NCE2; experimental; PMID:17008356); MTMR8, Phosphatidylinositol-3,5-bisphosphate 3-phosphatase MTMR8 (Q96EF0; experimental; PMID:22647598, PMID:26143924); MTMR4, Phosphatidylinositol-3,5-bisphosphate 3-phosphatase MTMR4 (Q9NYA4; physiological direction left-to-right; experimental; PMID:20736309); PTPRQ, Phosphatidylinositol phosphatase PTPRQ (Q9UMZ3; physiological direction left-to-right; curator inference; PMID:23897475); MTMR6, Phosphatidylinositol-3,5-bisphosphate 3-phosphatase MTMR6 (Q9Y217; experimental; PMID:22647598)
- Mus musculus (Mouse): Ptprq, Phosphatidylinositol phosphatase PTPRQ (P0C5E4; physiological direction left-to-right; by similarity); Synj1, Polyphosphatidylinositol phosphatase SYNJ1 (Q8CHC4; physiological direction left-to-right; by similarity); Mtmr3, Phosphatidylinositol-3,5-bisphosphate 3-phosphatase MTMR3 (Q8K296; by similarity); Mtmr6, Phosphatidylinositol-3,5-bisphosphate 3-phosphatase MTMR6 (Q8VE11; by similarity); Mtmr14, Phosphatidylinositol-3,5-bisphosphate 3-phosphatase MTMR14 (Q8VEL2; by similarity); Mtmr4, Phosphatidylinositol-3,5-bisphosphate 3-phosphatase MTMR4 (Q91XS1; physiological direction left-to-right; by similarity); Synj2, Polyphosphatidylinositol phosphatase SYNJ2 (Q9D2G5; physiological direction left-to-right; by similarity); Mtmr1, Phosphatidylinositol-3-phosphate phosphatase MTMR1 (Q9Z2C4; by similarity); Mtm1, Myotubularin (Q9Z2C5; by similarity); Mtmr2, Phosphatidylinositol-3,5-bisphosphate 3-phosphatase MTMR2 (Q9Z2D1; physiological direction left-to-right; experimental; PMID:12045210, PMID:16399794)
- Rattus norvegicus (Rat): Mtmr6, Phosphatidylinositol-3,5-bisphosphate 3-phosphatase MTMR6 (A0A0G2JXT6; by similarity); Synj2, Polyphosphatidylinositol phosphatase SYNJ2 (O55207; physiological direction left-to-right; experimental; PMID:11498538); Ptprq, Phosphatidylinositol phosphatase PTPRQ (O88488; physiological direction left-to-right; experimental; PMID:12802008); Mtmr3, Phosphatidylinositol-3,5-bisphosphate 3-phosphatase MTMR3 (Q5PQT2; by similarity); Synj1, Polyphosphatidylinositol phosphatase SYNJ1 (Q62910; physiological direction left-to-right; by similarity); Mtm1, Myotubularin (Q6AXQ4; by similarity)
- Bos taurus (Bovine): MTMR2, Phosphatidylinositol-3,5-bisphosphate 3-phosphatase MTMR2 (A6QLT2; physiological direction left-to-right; by similarity); MTM1, Myotubularin (A6QLT4; by similarity); SYNJ1, Polyphosphatidylinositol phosphatase SYNJ1 (O18964; physiological direction left-to-right; by similarity)
- Danio rerio (Zebrafish) (Brachydanio rerio): mtmr2, Phosphatidylinositol-3,5-bisphosphate 3-phosphatase MTMR2 (A0JMK5; physiological direction left-to-right; by similarity); mtmr8, Phosphatidylinositol-3,5-bisphosphate 3-phosphatase MTMR8 (Q6TEL0; by similarity)
- Gallus gallus (Chicken): MTMR8, Phosphatidylinositol-3,5-bisphosphate 3-phosphatase MTMR8 (Q5F452; by similarity); MTMR2, Phosphatidylinositol-3,5-bisphosphate 3-phosphatase MTMR2 (Q5ZIV1; physiological direction left-to-right; by similarity)
- Pongo abelii (Sumatran orangutan) (Pongo pygmaeus abelii): MTM1, Myotubularin (Q5R9S3; by similarity); MTMR2, Phosphatidylinositol-3,5-bisphosphate 3-phosphatase MTMR2 (Q5REB9; physiological direction left-to-right; by similarity)
- Xenopus laevis (African clawed frog): mtm1, Myotubularin (Q52KU6; by similarity); mtmr4, Phosphatidylinositol-3,5-bisphosphate 3-phosphatase MTMR4 (Q7ZXF1; physiological direction left-to-right; by similarity)
- Xenopus tropicalis (Western clawed frog) (Silurana tropicalis): mtm1, Myotubularin (Q5EB32; by similarity)

Literature: PMID:11676921, PMID:12045210, PMID:19901554
